Automatic matches of the figure's words to Homo sapiens gene names (unchecked): ZEB2, BCL2, SIRT1
Automatic matches of the figure's words to Mus musculus gene names (unchecked): Zeb2, Bcl2, Sirt1

Caption: This study showed that after 24 hours of treatment with YM155, the miR-9 expression levels increased significantly compared to control cells; in addition, the expression of two target genes, including MDR1 and SIRT1, decreased significantly. It is suggested that one of the effects of YM155 on inhibiting the growth and DNA damage response of leukemic cells can be via the miR-9/SIRT1/p53 pathway (). Furthermore, a decrease in the expression of MDR1 can indicate the effectiveness of YM155 in increasing the sensitivity of cancer cells to chemotherapy drugs and reducing drug resistance.
Paper: Emerging Effects of Sepantronium Bromide (YM155) on MOLT-4 Cell Line Apoptosis Induction and Expression of Critical Genes Involved in Apoptotic Pathways. Kobra Shojaei Moghadam, et al. Adv Pharm Bull. 2020 Jan;10(1):81-87. PMC6983994, F4
Pathway figure: This study showed that after 24 hours of treatment with YM155, the miR-9 expression levels increased significantly compared to control cells; in addition, the expression of two target genes, including MDR1 and SIRT1, decreased significantly
